One subsystem of iSbBS512_1146, a genome-scale metabolic model of Shigella boydii CDC 3083-94: 289 reactions and 192 genes (part 2 of 2).

reaction | equation | compartment | EC | gene rule | PMID
L-alanyl-D-glutamate transport in via proton symport (periplasm) | L-alanine-D-glutamate [periplasm] + H+ [periplasm] → L-alanine-D-glutamate [cytosol] + H+ [cytosol] | several | - | tppB or SbBS512_E3826 or SbBS512_E0626 | -
L-alanyl-L-glutamate transport in via proton symport (periplasm) | L-alanine-L-glutamate [periplasm] + H+ [periplasm] → L-alanine-L-glutamate [cytosol] + H+ [cytosol] | several | - | tppB or SbBS512_E3826 or SbBS512_E0626 | -
Lactose transport via proton aniport (periplasm) | H+ [periplasm] + Lactose [cytosol] → H+ [cytosol] + Lactose [periplasm] | several | - | setB or setA or sotB | -
L-Lyxose transport via proton symport (periplasm) | H+ [periplasm] + L-Lyxose [periplasm] → H+ [cytosol] + L-Lyxose [cytosol] | several | - | rhaT | -
D-Malate transport via proton symport (2 H) (periplasm) | 2 H+ [periplasm] + D-Malate [periplasm] → 2 H+ [cytosol] + D-Malate [cytosol] | several | - | dctA | -
Maltose transport via PEP:Pyr PTS (periplasm) | Maltose [periplasm] + Phosphoenolpyruvate [cytosol] → Maltose 6'-phosphate [cytosol] + Pyruvate [cytosol] | several | - | crr and malX and ptsH and ptsI | -
L-leucine transport via ABC system (periplasm) | ATP [cytosol] + H2O [cytosol] + L-Leucine [periplasm] → ADP [cytosol] + H+ [cytosol] + L-Leucine [cytosol] + Phosphate [cytosol] | several | - | (livF and livG and livH and livJ and livM) or (livF and livG and livH and livK and livM) | -
L-leucine reversible transport via proton symport (periplasm) | H+ [periplasm] + L-Leucine [periplasm] ⇌ H+ [cytosol] + L-Leucine [cytosol] | several | - | brnQ | -
Mannose-6-phosphate transport via phosphate antiport (periplasm) | D-Mannose 6-phosphate [periplasm] + 2 Phosphate [cytosol] → D-Mannose 6-phosphate [cytosol] + 2 Phosphate [periplasm] | several | - | uhpT | -
Methanol reversible transport via diffusion (periplasm) | Methanol [periplasm] ⇌ Methanol [cytosol] | several | - | none (spontaneous) | -
D-methionine transport via ABC system (periplasm) | ATP [cytosol] + H2O [cytosol] + D-Methionine [periplasm] → ADP [cytosol] + H+ [cytosol] + D-Methionine [cytosol] + Phosphate [cytosol] | several | - | metI and metN and metQ | -
L-methionine S-oxide transport via ABC system (periplasm) | ATP [cytosol] + H2O [cytosol] + L-Methionine Sulfoxide [periplasm] → ADP [cytosol] + H+ [cytosol] + L-Methionine Sulfoxide [cytosol] + Phosphate [cytosol] | several | - | - | -
2-O-alpha-mannosyl-D-glycerate transport via PEP:Pyr PTS (periplasm) | 2(alpha-D-Mannosyl)-D-glycerate [periplasm] + Phosphoenolpyruvate [cytosol] → 2(alpha-D-Mannosyl-6-phosphate)-D-glycerate [cytosol] + Pyruvate [cytosol] | several | - | SbBS512_E0650 and ptsH and ptsI | -
D-mannose transport via PEP:Pyr PTS (periplasm) | D-Mannose [periplasm] + Phosphoenolpyruvate [cytosol] → D-Mannose 6-phosphate [cytosol] + Pyruvate [cytosol] | several | - | manX and manY and manZ and ptsH and ptsI | -
L-methionine R-oxide transport via ABC system (periplasm) | ATP [cytosol] + H2O [cytosol] + L-methionine-R-sulfoxide [periplasm] → ADP [cytosol] + H+ [cytosol] + L-methionine-R-sulfoxide [cytosol] + Phosphate [cytosol] | several | - | - | -
L-methionine transport via ABC system (periplasm) | ATP [cytosol] + H2O [cytosol] + L-Methionine [periplasm] → ADP [cytosol] + H+ [cytosol] + L-Methionine [cytosol] + Phosphate [cytosol] | several | - | metI and metN and metQ | -
Nicotinic acid uptake (periplasm) | Nicotinate [periplasm] → Nicotinate [cytosol] | several | - | - | -
Mannitol transport via PEP:Pyr PTS (periplasm) | D-Mannitol [periplasm] + Phosphoenolpyruvate [cytosol] → D-Mannitol 1-phosphate [cytosol] + Pyruvate [cytosol] | several | - | mtlA and ptsH and ptsI | -
Manganese (Mn+2) transport in via proton symport (periplasm) | H+ [periplasm] + Manganese [periplasm] → H+ [cytosol] + Manganese [cytosol] | several | - | mntH | -
Methanesulfonate transport via ABC system (periplasm) | ATP [cytosol] + H2O [cytosol] + Methanesulfonate [periplasm] → ADP [cytosol] + H+ [cytosol] + Methanesulfonate [cytosol] + Phosphate [cytosol] | several | - | SbBS512_E2382 and ssuB and ssuC | -
NMN permease (periplasm) | NMN [periplasm] → NMN [cytosol] | several | - | pnuC | -
NMN transport via NMN glycohydrolase (periplasm) | H2O [cytosol] + NMN [periplasm] → H+ [cytosol] + Nicotinamide [cytosol] + Alpha-D-Ribose 5-phosphate [cytosol] | several | 3.2.2.14 | - | -
Lipoate transport via proton symport (periplasm) | H+ [periplasm] + Lipoate [periplasm] → H+ [cytosol] + Lipoate [cytosol] | several | - | - | -
Orotate transport via proton symport (2 H) (periplasm) | 2 H+ [periplasm] + Orotate [periplasm] → 2 H+ [cytosol] + Orotate [cytosol] | several | - | dctA | -
Phosphatidylglycerol transport via ABC system (n-C12:0, periplasm) | ATP [cytosol] + H2O [cytosol] + Phosphatidylglycerol (didodecanoyl, n-C12:0) [cytosol] → ADP [cytosol] + H+ [cytosol] + Phosphatidylglycerol (didodecanoyl, n-C12:0) [periplasm] + Phosphate [cytosol] | several | - | msbA | -
Phosphatidate transport via ABC system (n-C12:0, periplasm) | ATP [cytosol] + H2O [cytosol] + 1,2-didodecanoyl-sn-glycerol 3-phosphate [cytosol] → ADP [cytosol] + H+ [cytosol] + 1,2-didodecanoyl-sn-glycerol 3-phosphate [periplasm] + Phosphate [cytosol] | several | - | msbA | -
Phosphatidate transport via ABC system (n-C14:0, periplasm) | ATP [cytosol] + H2O [cytosol] + 1,2-ditetradecanoyl-sn-glycerol 3-phosphate [cytosol] → ADP [cytosol] + H+ [cytosol] + 1,2-ditetradecanoyl-sn-glycerol 3-phosphate [periplasm] + Phosphate [cytosol] | several | - | msbA | -
Phosphatidylglycerol transport via ABC system (n-C14:0, periplasm) | ATP [cytosol] + H2O [cytosol] + Phosphatidylglycerol (ditetradecanoyl, n-C14:0) [cytosol] → ADP [cytosol] + H+ [cytosol] + Phosphatidylglycerol (ditetradecanoyl, n-C14:0) [periplasm] + Phosphate [cytosol] | several | - | msbA | -
Phosphatidylglycerol transport via ABC system (n-C14:1, periplasm) | ATP [cytosol] + H2O [cytosol] + Phosphatidylglycerol (ditetradec-7-enoyl, n-C14:1) [cytosol] → ADP [cytosol] + H+ [cytosol] + Phosphatidylglycerol (ditetradec-7-enoyl, n-C14:1) [periplasm] + Phosphate [cytosol] | several | - | msbA | -
Phosphatidylglycerol transport via ABC system (n-C16:0, periplasm) | ATP [cytosol] + H2O [cytosol] + Phosphatidylglycerol (dihexadecanoyl, n-C16:0) [cytosol] → ADP [cytosol] + H+ [cytosol] + Phosphatidylglycerol (dihexadecanoyl, n-C16:0) [periplasm] + Phosphate [cytosol] | several | - | msbA | -
Phosphatidylglycerol transport via ABC system (n-C16:1, periplasm) | ATP [cytosol] + H2O [cytosol] + Phosphatidylglycerol (dihexadec-9-enoyl, n-C16:1) [cytosol] → ADP [cytosol] + H+ [cytosol] + Phosphatidylglycerol (dihexadec-9-enoyl, n-C16:1) [periplasm] + Phosphate [cytosol] | several | - | msbA | -
Phosphatidate transport via ABC system (n-C14:1, periplasm) | ATP [cytosol] + H2O [cytosol] + 1,2-ditetradec-7-enoyl-sn-glycerol 3-phosphate [cytosol] → ADP [cytosol] + H+ [cytosol] + 1,2-ditetradec-7-enoyl-sn-glycerol 3-phosphate [periplasm] + Phosphate [cytosol] | several | - | msbA | -
Phosphatidate transport via ABC system (n-C16:0, periplasm) | ATP [cytosol] + H2O [cytosol] + 1,2-dihexadecanoyl-sn-glycerol 3-phosphate [cytosol] → ADP [cytosol] + H+ [cytosol] + 1,2-dihexadecanoyl-sn-glycerol 3-phosphate [periplasm] + Phosphate [cytosol] | several | - | msbA | -
Phosphatidate transport via ABC system (n-C16:1, periplasm) | ATP [cytosol] + H2O [cytosol] + 1,2-dihexadec-9-enoyl-sn-glycerol 3-phosphate [cytosol] → ADP [cytosol] + H+ [cytosol] + 1,2-dihexadec-9-enoyl-sn-glycerol 3-phosphate [periplasm] + Phosphate [cytosol] | several | - | msbA | -
Phosphatidate transport via ABC system (n-C18:0, periplasm) | ATP [cytosol] + H2O [cytosol] + 1,2-dioctadecanoyl-sn-glycerol 3-phosphate [cytosol] → ADP [cytosol] + H+ [cytosol] + 1,2-dioctadecanoyl-sn-glycerol 3-phosphate [periplasm] + Phosphate [cytosol] | several | - | msbA | -
Phosphatidylglycerol transport via ABC system (n-C18:0, periplasm) | ATP [cytosol] + H2O [cytosol] + Phosphatidylglycerol (dioctadecanoyl, n-C18:0) [cytosol] → ADP [cytosol] + H+ [cytosol] + Phosphatidylglycerol (dioctadecanoyl, n-C18:0) [periplasm] + Phosphate [cytosol] | several | - | msbA | -
Phosphatidylglycerol transport via ABC system (n-C18:1, periplasm) | ATP [cytosol] + H2O [cytosol] + Phosphatidylglycerol (dioctadec-11-enoyl, n-C18:1) [cytosol] → ADP [cytosol] + H+ [cytosol] + Phosphatidylglycerol (dioctadec-11-enoyl, n-C18:1) [periplasm] + Phosphate [cytosol] | several | - | msbA | -
Phosphatidate transport via ABC system (n-C18:1, periplasm) | ATP [cytosol] + H2O [cytosol] + 1,2-dioctadec-11-enoyl-sn-glycerol 3-phosphate [cytosol] → ADP [cytosol] + H+ [cytosol] + 1,2-dioctadec-11-enoyl-sn-glycerol 3-phosphate [periplasm] + Phosphate [cytosol] | several | - | msbA | -
Phenylacetaldehyde reversible transport via proton symport (periplasm) | H+ [periplasm] + Phenylacetaldehyde [periplasm] ⇌ H+ [cytosol] + Phenylacetaldehyde [cytosol] | several | - | - | -
Phosphatidylglycerophosphate transport via ABC system (n-C12:0, periplasm) | ATP [cytosol] + H2O [cytosol] + Phosphatidylglycerophosphate (didodecanoyl, n-C12:0) [cytosol] → ADP [cytosol] + H+ [cytosol] + Phosphatidylglycerophosphate (didodecanoyl, n-C12:0) [periplasm] + Phosphate [cytosol] | several | - | msbA | -
Phosphatidylglycerophosphate transport via ABC system (n-C14:0, periplasm) | ATP [cytosol] + H2O [cytosol] + Phosphatidylglycerophosphate (ditetradecanoyl, n-C14:0) [cytosol] → ADP [cytosol] + H+ [cytosol] + Phosphatidylglycerophosphate (ditetradecanoyl, n-C14:0) [periplasm] + Phosphate [cytosol] | several | - | msbA | -
Phosphatidylglycerophosphate transport via ABC system (n-C14:1, periplasm) | ATP [cytosol] + H2O [cytosol] + Phosphatidylglycerophosphate (ditetradec-7-enoyl, n-C14:1) [cytosol] → ADP [cytosol] + H+ [cytosol] + Phosphatidylglycerophosphate (ditetradec-7-enoyl, n-C14:1) [periplasm] + Phosphate [cytosol] | several | - | msbA | -
Phosphatidylglycerophosphate transport via ABC system (n-C16:0, periplasm) | ATP [cytosol] + H2O [cytosol] + Phosphatidylglycerophosphate (dihexadecanoyl, n-C16:0) [cytosol] → ADP [cytosol] + H+ [cytosol] + Phosphatidylglycerophosphate (dihexadecanoyl, n-C16:0) [periplasm] + Phosphate [cytosol] | several | - | msbA | -
Phosphatidylglycerophosphate transport via ABC system (n-C16:1, periplasm) | ATP [cytosol] + H2O [cytosol] + Phosphatidylglycerophosphate (dihexadec-9-enoyl, n-C16:1) [cytosol] → ADP [cytosol] + H+ [cytosol] + Phosphatidylglycerophosphate (dihexadec-9-enoyl, n-C16:1) [periplasm] + Phosphate [cytosol] | several | - | msbA | -
Phosphatidylglycerophosphate transport via ABC system (n-C18:0, periplasm) | ATP [cytosol] + H2O [cytosol] + Phosphatidylglycerophosphate (dioctadecanoyl, n-C18:0) [cytosol] → ADP [cytosol] + H+ [cytosol] + Phosphatidylglycerophosphate (dioctadecanoyl, n-C18:0) [periplasm] + Phosphate [cytosol] | several | - | msbA | -
Phosphatidylglycerophosphate transport via ABC system (n-C18:1, periplasm) | ATP [cytosol] + H2O [cytosol] + Phosphatidylglycerophosphate (dioctadec-11-enoyl, n-C18:1) [cytosol] → ADP [cytosol] + H+ [cytosol] + Phosphatidylglycerophosphate (dioctadec-11-enoyl, n-C18:1) [periplasm] + Phosphate [cytosol] | several | - | msbA | -
Phosphatidylethanolamine transport via ABC system (n-C12:0, periplasm) | ATP [cytosol] + H2O [cytosol] + Phosphatidylethanolamine (didodecanoyl, n-C12:0) [cytosol] → ADP [cytosol] + H+ [cytosol] + Phosphatidylethanolamine (didodecanoyl, n-C12:0) [periplasm] + Phosphate [cytosol] | several | - | msbA | -
Phosphatidylethanolamine transport via ABC system (n-C14:0, periplasm) | ATP [cytosol] + H2O [cytosol] + Phosphatidylethanolamine (ditetradecanoyl, n-C14:0) [cytosol] → ADP [cytosol] + H+ [cytosol] + Phosphatidylethanolamine (ditetradecanoyl, n-C14:0) [periplasm] + Phosphate [cytosol] | several | - | msbA | -
Phosphatidylethanolamine transport via ABC system (n-C14:1, periplasm) | ATP [cytosol] + H2O [cytosol] + Phosphatidylethanolamine (ditetradec-7-enoyl, n-C14:1) [cytosol] → ADP [cytosol] + H+ [cytosol] + Phosphatidylethanolamine (ditetradec-7-enoyl, n-C14:1) [periplasm] + Phosphate [cytosol] | several | - | msbA | -
Phosphatidylethanolamine transport via ABC system (n-C16:0, periplasm) | ATP [cytosol] + H2O [cytosol] + Phosphatidylethanolamine (dihexadecanoyl, n-C16:0) [cytosol] → ADP [cytosol] + H+ [cytosol] + Phosphatidylethanolamine (dihexadecanoyl, n-C16:0) [periplasm] + Phosphate [cytosol] | several | - | msbA | -
Phosphatidylethanolamine transport via ABC system (n-C16:1, periplasm) | ATP [cytosol] + H2O [cytosol] + Phosphatidylethanolamine (dihexadec-9enoyl, n-C16:1) [cytosol] → ADP [cytosol] + H+ [cytosol] + Phosphatidylethanolamine (dihexadec-9enoyl, n-C16:1) [periplasm] + Phosphate [cytosol] | several | - | msbA | -
Phosphatidylethanolamine transport via ABC system (n-C18:0, periplasm) | ATP [cytosol] + H2O [cytosol] + Phosphatidylethanolamine (dioctadecanoyl, n-C18:0) [cytosol] → ADP [cytosol] + H+ [cytosol] + Phosphatidylethanolamine (dioctadecanoyl, n-C18:0) [periplasm] + Phosphate [cytosol] | several | - | msbA | -
Phosphatidylethanolamine transport via ABC system (n-C18:1, periplasm) | ATP [cytosol] + H2O [cytosol] + Phosphatidylethanolamine (dioctadec-11-enoyl, n-C18:1) [cytosol] → ADP [cytosol] + H+ [cytosol] + Phosphatidylethanolamine (dioctadec-11-enoyl, n-C18:1) [periplasm] + Phosphate [cytosol] | several | - | msbA | -
Protoheme transport via ABC system (periplasm) | ATP [cytosol] + H2O [cytosol] + Protoheme [cytosol] → ADP [cytosol] + H+ [cytosol] + Protoheme [periplasm] + Phosphate [cytosol] | several | 3.6.3.41 | ccmA and ccmB and ccmC and ccmD and ccmE | -
L-phenylalanine reversible transport via proton symport (periplasm) | H+ [periplasm] + L-Phenylalanine [periplasm] ⇌ H+ [cytosol] + L-Phenylalanine [cytosol] | several | - | SbBS512_E1735 or aroP or pheP | -
3-phenylpropionate transport via proton symport, reversible (periplasm) | H+ [periplasm] + Phenylpropanoate [periplasm] ⇌ H+ [cytosol] + Phenylpropanoate [cytosol] | several | - | hcaT | -
L-proline transport via ABC system (periplasm) | ATP [cytosol] + H2O [cytosol] + L-Proline [periplasm] → ADP [cytosol] + H+ [cytosol] + Phosphate [cytosol] + L-Proline [cytosol] | several | - | proV and proW and proX | -
Na+/Proline-L symporter (periplasm) | Sodium [periplasm] + L-Proline [periplasm] → Sodium [cytosol] + L-Proline [cytosol] | several | - | putP | -
Psicoselysine transport via proton symport (periplasm) | H+ [periplasm] + Psicoselysine [periplasm] → H+ [cytosol] + Psicoselysine [cytosol] | several | - | SbBS512_E3748 | -
Pantothenate sodium symporter (periplasm) | Sodium [periplasm] + (R)-Pantothenate [periplasm] → Sodium [cytosol] + (R)-Pantothenate [cytosol] | several | - | panF | -
Propanal transport via channel (periplasm) | Propanal [cytosol] ⇌ Propanal [periplasm] | several | - | - | -
Na+/Propionate symporter (periplasm) | Sodium [periplasm] + Propionate (n-C3:0) [periplasm] → Sodium [cytosol] + Propionate (n-C3:0) [cytosol] | several | - | putP | -
Putrescine transport via ABC system (periplasm) | ATP [cytosol] + H2O [cytosol] + Putrescine [periplasm] → ADP [cytosol] + H+ [cytosol] + Phosphate [cytosol] + Putrescine [cytosol] | several | 3.6.3.31 | (potF and potG and potH and potI) or (potA and potB and potC and potD) | -
Putrescine transport in via proton symport | H+ [periplasm] + Putrescine [periplasm] → H+ [cytosol] + Putrescine [cytosol] | several | - | SbBS512_E1532 | -
Pyridoxamine import | Pyridoxamine [periplasm] → Pyridoxamine [cytosol] | several | - | - | -
Pyridoxine import | Pyridoxine [periplasm] → Pyridoxine [cytosol] | several | - | - | -
Pyridoxal import | Pyridoxal [periplasm] → Pyridoxal [cytosol] | several | - | - | -
D-sorbitol transport via PEP:Pyr PTS (periplasm) | Phosphoenolpyruvate [cytosol] + D-Sorbitol [periplasm] → Pyruvate [cytosol] + D-Sorbitol 6-phosphate [cytosol] | several | - | ptsH and ptsI and srlA and srlB and srlE | -
Quinate transport (periplasm) | Quinate [periplasm] ⇌ Quinate [cytosol] | several | - | - | -
D-ribose transport via ABC system (periplasm) | ATP [cytosol] + H2O [cytosol] + D-Ribose [periplasm] → ADP [cytosol] + H+ [cytosol] + Phosphate [cytosol] + D-Ribose [cytosol] | several | 3.6.3.17 | SbBS512_E4853 and SbBS512_E4856 and ytfR and SbBS512_E4854 | -
L-serine reversible transport via proton symport (periplasm) | H+ [periplasm] + L-Serine [periplasm] ⇌ H+ [cytosol] + L-Serine [cytosol] | several | - | SbBS512_E3076 or tdcC | -
L-serine via sodium symport (periplasm) | Sodium [periplasm] + L-Serine [periplasm] → Sodium [cytosol] + L-Serine [cytosol] | several | - | sstT | -
L-rhamnose transport via proton symport (periplasm) | H+ [periplasm] + L-Rhamnose [periplasm] → H+ [cytosol] + L-Rhamnose [cytosol] | several | - | rhaT | -
Sucrose transport via PEP:Pyr  (periplasm) | Phosphoenolpyruvate [cytosol] + Sucrose [periplasm] → Pyruvate [cytosol] + Sucrose 6-phosphate [cytosol] | several | - | crr and murP and ptsH and ptsI | -
Sulfoacetate transport via ABC system (periplasm) | ATP [cytosol] + H2O [cytosol] + Sulfoacetate [periplasm] → ADP [cytosol] + H+ [cytosol] + Phosphate [cytosol] + Sulfoacetate [cytosol] | several | - | SbBS512_E2382 and ssuB and ssuC | -
Shikimate transport in via proton symport (periplasm) | H+ [periplasm] + Shikimate [periplasm] → H+ [cytosol] + Shikimate [cytosol] | several | - | SbBS512_E0987 | -
Taurine transport via ABC system (periplasm) | ATP [cytosol] + H2O [cytosol] + Taurine [periplasm] → ADP [cytosol] + H+ [cytosol] + Phosphate [cytosol] + Taurine [cytosol] | several | 3.6.3.36 | tauA and tauB and tauC | -
Thiol:disulfide reductase (DsbC) | Protein disulfide isomerase II (oxidized) [periplasm] + Fused thiol:disulfide interchange protein (reduced) [cytosol] → Protein disulfide isomerase II (reduced) [periplasm] + Fused thiol:disulfide interchange protein (oxidized) [cytosol] | several | - | dsbC and dsbD | -
Thiol:disulfide reductase (DsbG) | Fused thiol:disulfide interchange protein (reduced) [cytosol] + Periplasmic disulfide isomerase/thiol-disulphide oxidase (oxidized) [periplasm] → Fused thiol:disulfide interchange protein (oxidized) [cytosol] + Periplasmic disulfide isomerase/thiol-disulphide oxidase (reduced) [periplasm] | several | - | dsbD and dsbG | -
Thymidine transport in via proton symport (periplasm) | H+ [periplasm] + Thymidine [periplasm] → H+ [cytosol] + Thymidine [cytosol] | several | - | nupC or nupG | -
Thiamine transport via ABC system (periplasm) | ATP [cytosol] + H2O [cytosol] + Thiamin [periplasm] → ADP [cytosol] + H+ [cytosol] + Phosphate [cytosol] + Thiamin [cytosol] | several | - | thiB and thiP and thiQ | -
Thymine transport out via proton antiport (periplasm) | H+ [periplasm] + Thymine [cytosol] → H+ [cytosol] + Thymine [periplasm] | several | - | - | -
Urea transport via facilitate diffusion (periplasm) | Urea [periplasm] ⇌ Urea [cytosol] | several | - | glpF | -
Uridine transport in via proton symport (periplasm) | H+ [periplasm] + Uridine [periplasm] → H+ [cytosol] + Uridine [cytosol] | several | - | nupC or nupG | -
L-valine transport via ABC system (periplasm) | ATP [cytosol] + H2O [cytosol] + L-Valine [periplasm] → ADP [cytosol] + H+ [cytosol] + Phosphate [cytosol] + L-Valine [cytosol] | several | - | livF and livG and livH and livJ and livM | -
L-valine reversible transport via proton symport (periplasm) | H+ [periplasm] + L-Valine [periplasm] ⇌ H+ [cytosol] + L-Valine [cytosol] | several | - | brnQ or (SbBS512_E3193 and SbBS512_E3194) | -
Trehalose transport via PEP:Pyr PTS (periplasm) | Phosphoenolpyruvate [cytosol] + Trehalose [periplasm] → Pyruvate [cytosol] + Alpha,alpha'-Trehalose 6-phosphate [cytosol] | several | 2.7.1.69 | crr and ptsH and ptsI and treB | -
L-tryptophan reversible transport via proton symport (periplasm) | H+ [periplasm] + L-Tryptophan [periplasm] ⇌ H+ [cytosol] + L-Tryptophan [cytosol] | several | - | mtr or tnaB or SbBS512_E1735 or aroP | -
Xanthine transport in via proton symport (periplasm) | H+ [periplasm] + Xanthine [periplasm] → H+ [cytosol] + Xanthine [cytosol] | several | - | yicE | -
Xanthine reversible transport (periplasm) | Xanthine [periplasm] ⇌ Xanthine [cytosol] | several | - | - | -
L-tyrosine reversible transport via proton symport (periplasm) | H+ [periplasm] + L-Tyrosine [periplasm] ⇌ H+ [cytosol] + L-Tyrosine [cytosol] | several | - | SbBS512_E1735 or tyrP or aroP or pheP | -
D-xylose transport via ABC system (periplasm) | ATP [cytosol] + H2O [cytosol] + D-Xylose [periplasm] → ADP [cytosol] + H+ [cytosol] + Phosphate [cytosol] + D-Xylose [cytosol] | several | - | xylF and xylG and xylH | -
D-xylose transport in via proton symport (periplasm) | H+ [periplasm] + D-Xylose [periplasm] → H+ [cytosol] + D-Xylose [cytosol] | several | - | SbBS512_E4538 | -
Hexanoate transport via proton symport, reversible (periplasm) | H+ [periplasm] + Hexanoate (n-C6:0) [periplasm] ⇌ H+ [cytosol] + Hexanoate (n-C6:0) [cytosol] | several | - | - | -
4-hydroxy-L-threonine transport | 4-Hydroxy-L-threonine [periplasm] + H+ [periplasm] ⇌ 4-Hydroxy-L-threonine [cytosol] + H+ [cytosol] | several | - | tdcC | -
1-deoxy-d-xyluose transport | 1-deoxy-D-xylulose [periplasm] + H+ [periplasm] → 1-deoxy-D-xylulose [cytosol] + H+ [cytosol] | several | - | - | -
Uracil transport in via proton symport (periplasm) | H+ [periplasm] + Uracil [periplasm] → H+ [cytosol] + Uracil [cytosol] | several | - | uraA | -
L-arginine transport via ABC system (periplasm) | L-Arginine [periplasm] + ATP [cytosol] + H2O [cytosol] → ADP [cytosol] + L-Arginine [cytosol] + H+ [cytosol] + Phosphate [cytosol] | several | 3.6.3.21 | (argT and hisM and hisP and hisQ) or (artI and artJ and artM and artP and artQ) | -
L-arginine transport out via proton antiport (cytoplasm to periplasm) | L-Arginine [cytosol] + H+ [periplasm] → L-Arginine [periplasm] + H+ [cytosol] | several | - | argO | -
Arginine/agmatine antiport (periplasm) | Agmatine [cytosol] + L-Arginine [periplasm] ⇌ Agmatine [periplasm] + L-Arginine [cytosol] | several | - | adiC | -
Arginine/ornithine antiporter (periplasm) | L-Arginine [periplasm] + Ornithine [cytosol] ⇌ L-Arginine [cytosol] + Ornithine [periplasm] | several | - | arcD | -
Ornithine transport via ABC system (periplasm) | ATP [cytosol] + H2O [cytosol] + Ornithine [periplasm] → ADP [cytosol] + H+ [cytosol] + Ornithine [cytosol] + Phosphate [cytosol] | several | 3.6.3.21 | argT and hisM and hisP and hisQ | -
L-arabinose transport via ABC system (periplasm) | L-Arabinose [periplasm] + ATP [cytosol] + H2O [cytosol] → ADP [cytosol] + L-Arabinose [cytosol] + H+ [cytosol] + Phosphate [cytosol] | several | 3.6.3.17 | araF and araG and araH | -
L-arabinose transport via proton symport (periplasm) | L-Arabinose [periplasm] + H+ [periplasm] ⇌ L-Arabinose [cytosol] + H+ [cytosol] | several | - | araE | -
L-arabinose transport via proton antiport (periplasm) | L-Arabinose [cytosol] + H+ [periplasm] → L-Arabinose [periplasm] + H+ [cytosol] | several | - | sotB | -
Citrate transport out via proton antiport (periplasm) | Citrate [cytosol] + H+ [periplasm] → Citrate [periplasm] + H+ [cytosol] | several | - | - | -
Citrate transport via succinate antiport (periplasm) | Citrate [periplasm] + Succinate [cytosol] → Citrate [cytosol] + Succinate [periplasm] | several | - | citT | -
Tartrate/succinate antiporter (periplasm) | Succinate [cytosol] + L-tartrate [periplasm] ⇌ Succinate [periplasm] + L-tartrate [cytosol] | several | - | ttdT | -
Succinate transport via proton symport (2 H) (periplasm) | 2 H+ [periplasm] + Succinate [periplasm] → 2 H+ [cytosol] + Succinate [cytosol] | several | - | dctA | -
Succinate:fumarate antiporter (periplasm) | Fumarate [periplasm] + Succinate [cytosol] → Fumarate [cytosol] + Succinate [periplasm] | several | - | dcuC or dcuA | - Closed in the default model.
Succintate transport via proton symport (3 H) (periplasm) | 3 H+ [periplasm] + Succinate [periplasm] → 3 H+ [cytosol] + Succinate [cytosol] | several | - | dcuA | -
Succinate:malate antiporter (periplasm) | L-Malate [periplasm] + Succinate [cytosol] → L-Malate [cytosol] + Succinate [periplasm] | several | - | dcuA or dcuC | - Closed in the default model.
L-malate transport out via proton antiport (periplasm) | H+ [periplasm] + L-Malate [cytosol] → H+ [cytosol] + L-Malate [periplasm] | several | - | - | -
Malate transport via proton symport (2 H) (periplasm) | 2 H+ [periplasm] + L-Malate [periplasm] → 2 H+ [cytosol] + L-Malate [cytosol] | several | - | dctA | -
Malate transport via proton symport (3 H) (periplasm) | 3 H+ [periplasm] + L-Malate [periplasm] → 3 H+ [cytosol] + L-Malate [cytosol] | several | - | dcuA | -
Succinate:aspartate antiporter (periplasm) | L-Aspartate [periplasm] + Succinate [cytosol] → L-Aspartate [cytosol] + Succinate [periplasm] | several | - | dcuA or dcuC | - Closed in the default model.
Succinate transport out via proton antiport (periplasm) | H+ [periplasm] + Succinate [cytosol] → H+ [cytosol] + Succinate [periplasm] | several | - | - | -
L-cysteine export via ABC system (cytoplasm to periplasm) | ATP [cytosol] + L-Cysteine [cytosol] + H2O [cytosol] → ADP [cytosol] + L-Cysteine [periplasm] + H+ [cytosol] + Phosphate [cytosol] | several | 3.6.3.21 | cudC and cydD | -
L-cysteine uptake via ABC system (periplasm) | ATP [cytosol] + L-Cysteine [periplasm] + H2O [cytosol] → ADP [cytosol] + L-Cysteine [cytosol] + H+ [cytosol] + Phosphate [cytosol] | several | 3.6.3.21 | - | -
L-cysteine export via facilitated transport | L-Cysteine [cytosol] → L-Cysteine [periplasm] | several | - | SbBS512_E2958 | -
Formate transport via proton symport (uptake only, periplasm) | Formate [periplasm] + H+ [periplasm] → Formate [cytosol] + H+ [cytosol] | several | - | SbBS512_E2424 or SbBS512_E2866 | -
Formate transport via diffusion (cytoplasm to periplasm) | Formate [cytosol] → Formate [periplasm] | several | - | SbBS512_E2424 or SbBS512_E2866 | -
Glutathione export via ABC system (cytoplasm to periplasm) | ATP [cytosol] + Reduced glutathione [cytosol] + H2O [cytosol] → ADP [cytosol] + Reduced glutathione [periplasm] + H+ [cytosol] + Phosphate [cytosol] | several | - | cudC and cydD | -
Reduced glutathione via ABC system (periplasm) | ATP [cytosol] + Reduced glutathione [periplasm] + H2O [cytosol] → ADP [cytosol] + Reduced glutathione [cytosol] + H+ [cytosol] + Phosphate [cytosol] | several | - | gsiA and gsiB and gsiC and gsiD | -
Indole transport via proton symport, irreversible (periplasm) | H+ [cytosol] + Indole [cytosol] → H+ [periplasm] + Indole [periplasm] | several | - | (acrE and acrF) and tolC | -
Indole transport via proton symport, reversible (periplasm) | H+ [periplasm] + Indole [periplasm] ⇌ H+ [cytosol] + Indole [cytosol] | several | - | mtr | -
L-lysine transport via ABC system (periplasm) | ATP [cytosol] + H2O [cytosol] + L-Lysine [periplasm] → ADP [cytosol] + H+ [cytosol] + L-Lysine [cytosol] + Phosphate [cytosol] | several | 3.6.3.21 | argT and hisM and hisP and hisQ | -
L-lysine transport out via proton antiport (cytoplasm to periplasm) | H+ [periplasm] + L-Lysine [cytosol] → H+ [cytosol] + L-Lysine [periplasm] | several | - | argO | -
L-lysine transport in via proton symport (periplasm) | H+ [periplasm] + L-Lysine [periplasm] → H+ [cytosol] + L-Lysine [cytosol] | several | - | lysP | -
Melibiose transport in via symport (periplasm) | H+ [periplasm] + Melibiose [periplasm] → H+ [cytosol] + Melibiose [cytosol] | several | - | melB | -
Melibiose transport in via antiport (periplasm) | H+ [periplasm] + Melibiose [cytosol] → H+ [cytosol] + Melibiose [periplasm] | several | - | sotB | -
Spermidine transport via ABC system (periplasm) | ATP [cytosol] + H2O [cytosol] + Spermidine [periplasm] → ADP [cytosol] + H+ [cytosol] + Phosphate [cytosol] + Spermidine [cytosol] | several | 3.6.3.31 | potA and potB and potC and potD | -
Spermidine transport out via proton antiport (periplasm) | H+ [periplasm] + Spermidine [cytosol] → H+ [cytosol] + Spermidine [periplasm] | several | - | mdtI and mdtJ | -
L-threonine reversible transport via proton symport (periplasm) | H+ [periplasm] + L-Threonine [periplasm] ⇌ H+ [cytosol] + L-Threonine [cytosol] | several | - | tdcC | -
L-threonine efflux transport via proton antiport (periplasm) | H+ [periplasm] + L-Threonine [cytosol] → H+ [cytosol] + L-Threonine [periplasm] | several | - | rhtA or rhtC | -
L-threonine  via sodium symport (periplasm) | Sodium [periplasm] + L-Threonine [periplasm] → Sodium [cytosol] + L-Threonine [cytosol] | several | - | sstT | -
L-threonine transport via ABC system (periplasm) | ATP [cytosol] + H2O [cytosol] + L-Threonine [periplasm] → ADP [cytosol] + H+ [cytosol] + Phosphate [cytosol] + L-Threonine [cytosol] | several | - | livF and livG and livH and livJ and livM | -
D-arabinose transport via proton symport (periplasm) | D Arabinose [periplasm] + H+ [periplasm] ⇌ D Arabinose [cytosol] + H+ [cytosol] | several | - | araE | -
D-arabinose transport via proton antiport (periplasm) | D Arabinose [cytosol] + H+ [periplasm] → D Arabinose [periplasm] + H+ [cytosol] | several | - | sotB | -
D-arabinose transport via ABC system (periplasm) | D Arabinose [periplasm] + ATP [cytosol] + H2O [cytosol] → ADP [cytosol] + D Arabinose [cytosol] + H+ [cytosol] + Phosphate [cytosol] | several | - | araF and araG and araH | -

Subsystem: Transport, Inner Membrane